MNXR111615: R08033

Reaction: 2-amino-4,6-dinitrotoluene = 5-nitro-o-toluidine
Not balanced or not checked.
Compounds:
- 2-amino-4,6-dinitrotoluene (MNXM3456; chebi:19452), C7H7N3O4, charge 0, SMILES CC1=C([N+](=O)[O-])C=C([N+](=O)[O-])C=C1N
- 5-nitro-o-toluidine (MNXM5456; chebi:66891), C7H8N2O2, charge 0, SMILES CC1=CC=C([N+](=O)[O-])C=C1N

The same reaction in each source database:
- KEGG R08033: 2-Amino-4,6-dinitrotoluene <=> 2-Amino-4-nitrotoluene
- ModelSEED rxn07823 (R08033): 2-Amino-4,6-dinitrotoluene = 2-Amino-4-nitrotoluene
